Organism: Homo sapiens
Type: enzyme
EC: 6.4.1.3
Location: Mitochondrion matrix
General function: Involved in catalytic activity
Domains: Biotin_carb_C (PF02785), Biotin_lipoyl (PF00364), CPSase_L_chain (PF00289), CPSase_L_D2 (PF02786)

## Reactions
reaction R01859 (experimental data)

## Associated metabolites
Biotin (PMID 17139284, 17016423, 12385775, 9311592, 15623830); Propionyl-CoA; S-Methylmalonyl-CoA; Methylmalonyl-CoA; Spermidine; Adenosine triphosphate; ADP; Phosphate; Hydrogen carbonate

## Pathways
2-Methyl-3-Hydroxybutryl CoA Dehydrogenase Deficiency (SMP00137); 3-Hydroxy-3-Methylglutaryl-CoA Lyase Deficiency (SMP00138); 3-hydroxyisobutyric acid dehydrogenase deficiency (SMP00521); 3-hydroxyisobutyric aciduria (SMP00522); 3-Methylcrotonyl Coa Carboxylase Deficiency Type I (SMP00237); 3-Methylglutaconic Aciduria Type I (SMP00139); 3-Methylglutaconic Aciduria Type III (SMP00140); 3-Methylglutaconic Aciduria Type IV (SMP00141); Beta-Ketothiolase Deficiency (SMP00173); Glyoxylate and dicarboxylate metabolism (map00630); Isobutyryl-coa dehydrogenase deficiency (SMP00523); Isovaleric acidemia (SMP00524); Isovaleric Aciduria (SMP00238); Malonic Aciduria (SMP00198); Malonyl-coa decarboxylase deficiency (SMP00502); Maple Syrup Urine Disease (SMP00199); Methylmalonate Semialdehyde Dehydrogenase Deficiency (SMP00384); Methylmalonic Aciduria (SMP00200); Methylmalonic Aciduria Due to Cobalamin-Related Disorders (SMP00201); Propanoate metabolism (map00640); Propanoate metabolism (map00640); propanoyl-CoA degradation; Propionic Acidemia (SMP00236); Threonine and 2-Oxobutanoate Degradation (SMP00452); Valine, leucine and isoleucine degradation (map00280); Valine, leucine and isoleucine degradation (map00280)

## Gene Ontology
Biological process: short-chain fatty acid catabolic process; fatty acid beta-oxidation
Cellular component: mitochondrial matrix
Function: binding; catalytic activity; nucleoside binding; purine nucleoside binding; adenyl nucleotide binding; adenyl ribonucleotide binding; ligase activity; atp binding; biotin binding; vitamin binding
Molecular function: propionyl-CoA carboxylase activity; biotin carboxylase activity; biotin binding; ATP binding; metal ion binding
Process: metabolic process

## References
PMID 14702039, PMID 15489334, PMID 18187866, PMID 3555348, PMID 15057823, PMID 3460076, PMID 10502773, PMID 12559849, PMID 15059621, PMID 11592820, PMID 2740237, PMID 8434582, PMID 10101253, PMID 10329019

Protein: Propionyl-CoA carboxylase alpha chain, mitochondrial (gene PCCA, UniProt P05165, HMDBP00259, locus 13q32); also called PCCase subunit alpha, Propanoyl-CoA:carbon dioxide ligase subunit alpha